Type: protein
Organism: Homo sapiens

Targets:
[this protein] up-regulates BRCA1 by binding. PMID 17525342
[this protein] is a component of BRCA1-A complex (complex). PMID 20656690

Regulator: UIMC1
Identifier: Q96RL1
Protein name: BRCA1-A complex subunit RAP80